2,3-bisphosphonato-D-glycerate(5-) (Homo sapiens): relations recorded in HumanCyc
Pathway Commons derived these pairs by rule from the database's reactions. Any PMIDs belong to those reactions, and may not test the pair.

2,3-bisphosphonato-D-glycerate(5-) is produced from 2-phosphonato-D-glycerate(3-).
2,3-bisphosphonato-D-glycerate(5-) is used to produce 3-phosphonato-D-glycerate(3-) [PMID 15949708, 17052986].